Il10ra+Il10rb
Organism: Mus musculus

Ligands in cell-cell communication lists:
1. Il10 (Interleukin-10): listed by CellChatDB v2, LIANA mouse consensus; IL10 signalling; secreted signaling; KEGG: mmu04060